Organism: Homo sapiens
Modification: phosphorylation

Substrates and sites (the sources may list a subunit or partner of the modifying enzyme):
- ASAP3: Thr545 [PhosphoSite, RLIMS-P, SIGNOR; PMID 28808054]
- ATG4B: Ser383 [PhosphoSite, REACH, RLIMS-P, SIGNOR, Sparser; PMID 29232556, 31771238, 33718194]
- EZR: Thr567 [HPRD, NCI-PID, PhosphoSite, REACH, RLIMS-P, SIGNOR, phosphoELM; PMID 19386264, 32742458]
- PDCD10: Ser39 [PhosphoSite]; Thr43 [PhosphoSite]
- PPP1R14C: Thr73 [PhosphoSite]
- [this protein]: Thr178 [HPRD, RLIMS-P; PMID 15037601, 18691976, 19651622]
- YAP1: Thr41 [PhosphoSite]; Thr77 [PhosphoSite]; Thr83 [PhosphoSite, SIGNOR, Sparser; PMID 32271880]; Ser94 [PhosphoSite]; Thr110 [PhosphoSite]

Enzyme: STK26
Protein name: Serine/threonine-protein kinase 26